L-leucine biosynthesis in Staphylococcus aureus (strain Mu3 / ATCC 700698)

Class: Amino-acid biosynthesis

Sub-pathway: L-leucine from 3-methyl-2-oxobutanoate
Step 1 of 4: 2-isopropylmalate synthase, gene leuA (SAHV_2042), UniProt A7X4N1, EC 2.3.3.13
  3-methyl-2-oxobutanoate + acetyl-CoA + H2O = (2S)-2-isopropylmalate + CoA + H(+) [RHEA:21524]
  Cofactors: Mn(2+)
  Location: Cytoplasm
  Function: Catalyzes the condensation of the acetyl group of acetyl-CoA with 3-methyl-2-oxobutanoate (2-ketoisovalerate) to form 3-carboxy-3-hydroxy-4-methylpentanoate (2-isopropylmalate).
  Evidence for the pathway: by sequence model
Step 2 of 4: 3-isopropylmalate dehydratase large subunit, gene leuC (SAHV_2044), UniProt A7X4N3, EC 4.2.1.33
  (2R,3S)-3-isopropylmalate = (2S)-2-isopropylmalate [RHEA:32287]
  Cofactors: [4Fe-4S] cluster
  Function: Catalyzes the isomerization between 2-isopropylmalate and 3-isopropylmalate, via the formation of 2-isopropylmaleate.
  Evidence for the pathway: by sequence model
Step 2 of 4: 3-isopropylmalate dehydratase small subunit, gene leuD (SAHV_2045), UniProt A7X4N4, EC 4.2.1.33
  (2R,3S)-3-isopropylmalate = (2S)-2-isopropylmalate [RHEA:32287]
  Function: Catalyzes the isomerization between 2-isopropylmalate and 3-isopropylmalate, via the formation of 2-isopropylmaleate.
  Evidence for the pathway: by sequence model
